Class: protein

Ligands:
1. Approved drug: bortezomib (inhibitor, inhibition; pIC50 7.3; plasmodium falciparum; Fluorogenic peptide assay used to assess purified Pf20S proteasome activity; PMID 30373366)
2. Approved drug: bortezomib (pIC50 7.5; plasmodium falciparum hb3; [3H]-hypoxanthine incorporation; PMID 17956613)
3. Approved drug: bortezomib (pIC50 7.5; plasmodium falciparum 3d7; [3H]-hypoxanthine incorporation; PMID 17956613)
4. Approved drug: bortezomib (pIC50 7.4; plasmodium falciparum dd2; [3H]-hypoxanthine incorporation; PMID 17956613)
5. Approved drug: bortezomib (pIC50 7.4; plasmodium falciparum w2; [3H]-hypoxanthine incorporation; PMID 17956613)
6. WLL-vs (inhibitor, inhibition; pIC50 6.1; plasmodium falciparum; PMID 26863983)
7. WLL-vs (pEC50 8.2; plasmodium falciparum; PMID 30107725)
8. analog 18 [PMID: 28696697] (pIC50 6.9; plasmodium falciparum nf54; PMID 28696697)
9. analog 18 [PMID: 28696697] (pIC50 8.5; plasmodium falciparum dd2; SYBR Green I assay (72h); PMID 28696697)

Target: Plasmodium falciparum proteasome subunit beta type-5
Family: Peptidases and proteinases (Plasmodium spp.)